L-lysine degradation via acetylation pathway: steps and enzymes across species

Class: Amino-acid degradation. Curated in 1 organisms.

Sub-pathway: glutarate from L-lysine
Step 1 of 6:
- Lysine acetyltransferase (EC 2.3.1.306), 1 protein: L-lysine + acetyl-CoA = N(6)-acetyl-L-lysine + CoA + H(+)
